# galactose-3-O-sulfotransferase 4
KEGG ortholog K09677
Symbol: GAL3ST4
EC: 2.8.2.-

Functional classification
* KEGG Orthology (KO) > Brite Hierarchies > Protein families: metabolism > Glycosyltransferases
* Glycosyltransferases > Unclassified > Sulfotransferases

Genes in model organisms
* Homo sapiens (human): GAL3ST4
* Mus musculus (house mouse): Gal3st4
* Rattus norvegicus (rat): Gal3st4
* Danio rerio (zebrafish): gal3st4

Cross-references
* GO: 0050698

References
* Seko A et al. Molecular cloning and characterization of a novel human galactose 3-O-sulfotransferase that transfers sulfate to gal beta 1-->3galNAc residue in O-glycans. J Biol Chem 276:25697-704 (2001) doi:10.1074/jbc.M101558200
